Organism: Photorhabdus laumondii subsp. laumondii (strain DSM 15139 / CIP 105565 / TT01) (Photorhabdus luminescens subsp. laumondii)

Sub-pathway: AMP from ADP
Step 1 of 1: Adenylate kinase, gene adk (plu3836), UniProt Q7N0P5, EC 2.7.4.3
  AMP + ATP = 2 ADP [RHEA:12973]
  Location: Cytoplasm
  Evidence for the pathway: by sequence model

Sub-pathway: AMP from adenine
Step 1 of 1: Adenine phosphoribosyltransferase, gene apt (plu3842), UniProt Q7N0N9, EC 2.4.2.7
  AMP + diphosphate = 5-phospho-alpha-D-ribose 1-diphosphate + adenine [RHEA:16609]
  Location: Cytoplasm
  Function: Catalyzes a salvage reaction resulting in the formation of AMP, that is energically less costly than de novo synthesis.
  Evidence for the pathway: by sequence model

Pathway: AMP biosynthesis via salvage pathway (purine metabolism) in Photorhabdus laumondii subsp. laumondii (strain DSM 15139 / CIP 105565 / TT01) (Photorhabdus luminescens subsp. laumondii).
